# Adenine
Organism: Mus musculus

Receptors in cell-cell communication lists:
Slc28a3 (Solute carrier family 28 member 3): listed by MEBOCOST; metabolite transporter; PMID 33972798
Slc29a2 (Equilibrative nucleoside transporter 2): listed by MEBOCOST; metabolite transporter
Slc29a3 (Equilibrative nucleoside transporter 3): listed by MEBOCOST; metabolite transporter; PMID 33972798
Slc35f5 (Solute carrier family 35 member F5): listed by MEBOCOST; metabolite transporter; PMID 33972798